The Membrane Mg2+ Transporter (MMgT) Family (TC 1.A.67)

Transporter Classification Database family. Class 1: Channels/Pores; subclass 1.A: α-Type Channels. 16 transport systems.

1.A.67.1.1  Magnesium transporter-1, MMgT1. As of 2018, the function of this protein as a Mg2+ transporter was under debate (Schäffers et al. 2018).
  Example: MMgT1 of Mus musculus (A7UH87) [Animals]
  Substrates: magnesium(2+)
  Protein: Mmgt1 (Q8K273) - ER membrane protein complex subunit 5 - Mus musculus (Mouse) - 2 TMS - Endoplasmic reticulum membrane / Single-pass type I membrane protein
  PMIDs: 18057121, 16141072, 15489334
  Pfam: PF10270

1.A.67.1.2  Magnesium transporter-2, MMgT2. As of 2018, the function of this protein as a Mg2+ transporter was under debate (Schäffers et al. 2018).
  Example: MMgT2 of Mus musculus (Q8R3L0) [Animals]
  Substrates: magnesium(2+)
  Protein: Mmgt2 (Q8R3L0) - Membrane magnesium transporter 2 - Mus musculus (Mouse) - 2 TMS - Golgi apparatus membrane / Single-pass type I membrane protein
  PMIDs: 18057121, 16141072, 15489334
  Pfam: PF10270

1.A.67.1.3  Uncharacterized protein of 107 aas and 2 TMSs.
  Example: UP of Ustilago hordei (Barley covered smut fungus)
  Protein: I2FZC3 - Uncharacterized protein - Ustilago hordei (strain Uh4875-4) (Barley covered smut fungus) - 2 TMS

1.A.67.1.4  Uncharacterized protein of 487 aas and 2 C-terminal TMSs.
  Example: UP of Brassica rapa (Chinese cabbage) (Brassica pekinensis)
  Protein: M4EJ73 - Uncharacterized protein - Brassica rapa subsp. pekinensis (Chinese cabbage) - 2 TMS

1.A.67.1.5  Uncharacterized protein of 137 aas and 2 N-terminal TMSs
  Example: UP of Leptosphaeria maculans (Blackleg fungus) (Phoma lingam)
  Protein: E4ZMW5 - Putative uncharacterized protein - Leptosphaeria maculans (strain JN3 / isolate v23.1.3 / race Av1-4-5-6-7-8) (Blackleg fungus) - 1 TMS

1.A.67.1.6  Uncharacterized protein of 126 aas and 2 N-terminal TMSs.
  Example: UP of Naegleria gruberi (Amoeba)
  Protein: NAEGRDRAFT_61441 (D2UYE3) - Predicted protein - Naegleria gruberi (Amoeba) - 1 TMS

1.A.67.1.7  ER membrane protein complex subunit 5, Emc5 of 141 aas and 2 TMSs. The EMC seems to be required for efficient folding of proteins in the endoplasmic reticulum (ER) and also for insertion of integral membrane proteins into the ER membrane (Guna et al. 2018).
  Example: Emc5 of Saccharomyces cerevisiae (Baker's yeast)
  Substrates: magnesium(2+)
  Protein: EMC5 (P40540) - ER membrane protein complex subunit 5 - Saccharomyces cerevisiae (strain ATCC 204508 / S288c) (Baker's yeast) - 2 TMS - Endoplasmic reticulum membrane / Multi-pass membrane protein
  Structures: 6WB9

1.A.67.1.8  Membrane magnesium transporter, MmgT, of 112 aas and 2 TMSs.
  Example: MmgT of Toxoplasma gondii
  Substrates: magnesium(2+)
  Protein: S7UHS8 - Membrane magnesium transporter - Toxoplasma gondii - 3 TMS

1.A.67.1.9  Uncharacterized protein of 103 aas and 2 TMSs
  Example: UP of Piriformospora indica
  Protein: G4TKM5 - Uncharacterized protein - Piriformospora indica (strain DSM 11827) - 2 TMS

1.A.67.1.10  Membrane magnesium transporter-domain-containing protein, MMgT, of 110 aas and 2 N-terminal TMSs.
  Example: MMgT of Gongronella butleri
  Protein: KAI8073366.1 - membrane magnesium transporter-domain-containing protein, partial - Gongronella butleri - 2 TMS

1.A.67.2.1  Uncharacterized protein of 132 aas and 2 TMSs.
  Example: UP of Leishmania braziliensis
  Protein: A4HAU4 - Contig, possible fusion of chromosomes 20 and 34 - Leishmania braziliensis - 2 TMS

1.A.67.2.2  Uncharacterized protein of 143 aas and 2 TMSs.
  Example: UP of Trypanosoma cruzi
  Protein: Q4E597 - Uncharacterized protein - Trypanosoma cruzi (strain CL Brener) - 2 TMS

1.A.67.2.3  Uncharacterized protein of 133 aas and 2 TMSs
  Example: UP of Strigomonas culicis
  Protein: S9VKR5 - Uncharacterized protein - Strigomonas culicis - 2 TMS

1.A.67.3.1  ER membrane protein complex subunit 5, EMC5, putative, MMgT of 116 aas and 2 N-terminal TMSs (Wunderlich 2022).
  Example: MMgT of Plasmodium falciparum
  Substrates: magnesium(2+)
  Protein: EMC5 (Q9NLB0) - ER membrane protein complex subunit 5, putative - Plasmodium falciparum (isolate 3D7) - 2 TMS

1.A.67.3.2  ER membrane protein complex subunit 5 of 115 aas and 2 TMSs.
  Example: ER membrane protein of Plasmodium yoelii
  Protein: XP_022811540.1 - ER membrane protein complex subunit 5, putative - Plasmodium yoelii - 2 TMS

1.A.67.3.3  ER membrane protein complex subunit 5 of 115 aas and 2 N-terminal TMSs.
  Example: ER membrane protein of Plasmodium berghei
  Protein: XP_034420108 - XP_034420108.1 ER membrane protein complex subunit 5, putative - Plasmodium berghei ANKA - 2 TMS